RHEA:80963: tyramine + reduced [NADPH--hemoprotein reductase] + O2 = dopamine + oxidized [NADPH--hemoprotein reductase] + H2O + H(+)

Left side:
- tyramine [tyraminium]: CHEBI:327995; formula C8H12NO, charge 1; SMILES [NH3+]CCc1ccc(O)cc1
- reduced [NADPH--hemoprotein reductase]: GENERIC:11964; reactive part FMNH2 (CHEBI:57618)
- O2 [dioxygen]: CHEBI:15379; formula O2, charge 0; SMILES O=O
Right side:
- dopamine [dopaminium(1+)]: CHEBI:59905; formula C8H12NO2, charge 1; SMILES [NH3+]CCc1ccc(O)c(O)c1
- oxidized [NADPH--hemoprotein reductase]: GENERIC:11965; reactive part FMN (CHEBI:58210)
- H2O [water]: CHEBI:15377; formula H2O, charge 0; SMILES O
- H(+) [hydron]: CHEBI:15378; formula H, charge 1; SMILES [H+]
Reaction SMILES (left to right): [NH3+]CCC1=CC=C(O)C=C1.CC1=C(C)C=C2C(=C1)NC1=C(NC(=O)NC1=O)N2C[C@H](O)[C@H](O)[C@H](O)COP(=O)([O-])[O-].O=O>>[NH3+]CCC1=CC=C(O)C(O)=C1.CC1=C(C)C=C2C(=C1)/N=C1/C(=O)[N-]C(=O)N=C1N2C[C@H](O)[C@H](O)[C@H](O)COP(=O)([O-])[O-].[H]O[H].[H+]
Status: approved, chemically balanced.

Enzymes curated in Swiss-Prot (1 proteins, 1 organisms):
- Lophophora williamsii (Peyote) (Echinocactus williamsii): CYP76AD131, Cytochrome P450 monooxygenase 76AD131 (P0DXJ6; physiological direction left-to-right; experimental; PMID:38835170)

Literature: PMID:38835170
